CPAP: pathway-derived functional interactions
Reactome functional interaction network. Organism: Homo sapiens.

CPAP acts on [catalysis] RAB8A.
CPAP is acted on by [activation] SEPTIN2.
CPAP is acted on by [catalysis, same complex, shared input] PLK1.
CPAP is acted on by [catalysis] PLK2.
CPAP is acted on by [expression control] MEF2A.
CPAP is functionally linked, without direction, to [same complex, shared input] AHI1, AJUBA, B9D1, B9D2, BORA, C2CD3, CC2D2A, CEP164, CEP83, CEP89, FBF1, HMMR, MARK4, MKS1, MZT1, MZT2A, MZT2B, NEDD1, NME7, NPHP1, NPHP4, NUMA1, RAB11A, RAB3IP, RPGRIP1L, SCLT1, TCTN1, TCTN2, TCTN3, TMEM216, TMEM67, TPX2, TTBK2, TUBG1, TUBG2, TUBGCP2, TUBGCP3, TUBGCP4, TUBGCP5, TUBGCP6.
CPAP is functionally linked, without direction, to [same complex] ACTR1A, AKAP9, ALMS1, AURKA, CCP110, CDK1, CDK5RAP2, CEP131, CEP135, CEP152, CEP162, CEP192, CEP250, CEP290, CEP41, CEP43, CEP57, CEP63, CEP70, CEP72, CEP76, CEP78, CEP97, CETN2, CKAP5, CLASP1, CNTRL, CSNK1D, CSNK1E, DCTN1, DCTN2, DCTN3, DYNC1H1, DYNC1I2, DYNLL1, HAUS1, HAUS2, HAUS3, HAUS4, HAUS5, HAUS6, HAUS7, HAUS8, HSP90AA1, IQCB1, KIF24, MAPRE1, NDE1, NEK2, NINL, ODF2, OFD1, PAFAH1B1, PCM1, PCNT, PLK4, PPP2R1A, PRKACA, PRKAR2B, SDCCAG8, SFI1, SSNA1, TUBA1A, TUBA4A, TUBB, TUBB4A, TUBB4B, YWHAE, YWHAG.